# C1x-C8x:*-*:C1y+C8y-C8y+C8y; C1y-C8y:*-*:C1x+C1y+O1a-C8x+C8y+O1a; C1y-C8y:*-*:C1y+C8y+O2x-C8y+C8y+O2x; O2x-O2x:*-*:C1y+C8y-C8y+C8y
KEGG reaction class RC01553 (atom-type changes at the reaction centre, the different atoms and the matched atoms)

## Substrate-product pairs
  Pelargonidin / (-)-Epiafzelechin
  Cyanidin / (-)-Epicatechin
  Delphinidin / (-)-Epigallocatechin
  (2S,3R)-Flavan-3-ol / Anthocyanidin with a 3-hydroxy group
  (2S,3S)-Flavan-3-ol / Anthocyanidin with a 3-hydroxy group
  Anthocyanidin with a 3-hydroxy group / (2R,3R)-Flavan-3-ol

## Reactions
  (-)-Epiafzelechin + 2 NADP+ <=> Pelargonidin + 2 NADPH + H+ (R06541)
  (-)-Epicatechin + 2 NADP+ <=> Cyanidin + 2 NADPH + H+ (R06542)
  (-)-Epigallocatechin + 2 NADP+ <=> Delphinidin + 2 NADPH + H+ (R06543)
  (2R,3R)-Flavan-3-ol + 2 NAD+ <=> Anthocyanidin with a 3-hydroxy group + 2 NADH + H+ (R07351)
  (2R,3R)-Flavan-3-ol + 2 NADP+ <=> Anthocyanidin with a 3-hydroxy group + 2 NADPH + H+ (R07352)
  (2S,3R)-Flavan-3-ol + 2 NADP+ <=> Anthocyanidin with a 3-hydroxy group + 2 NADPH + H+ (R11426)
  (2S,3S)-Flavan-3-ol + 2 NADP+ <=> Anthocyanidin with a 3-hydroxy group + 2 NADPH + H+ (R11427)

## Pathways
  Flavonoid biosynthesis (rn00941)
  Metabolic pathways (rn01100)
  Biosynthesis of secondary metabolites (rn01110)

## Orthologs
  anthocyanidin reductase [EC:1.3.1.77] (K08695)
